Homoarginine (cpd01319) in ModelSEED biochemistry

formula C7H17N4O2, charge 1, mass 189.0; SMILES NC(=[NH2+])NCCCC[C@H]([NH3+])C(=O)[O-]; InChIKey QUOGESRFPZDMMT-YFKPBYRVSA-O

Synonyms: (2S)-6-{[amino(iminio)methyl]amino}-2-azaniumylhexanoate; L-Homoarginine; L-homoarginine

KEGG C01924; MetaCyc HOMOARGININE; ChEBI 143006

Formed in:
- L-Lysine + L-Arginine <=> Ornithine + Homoarginine (rxn23362)
- Ornithine [outside] + Homoarginine [inside] <=> Ornithine [inside] + Homoarginine [outside] (rxn56998)
Consumed in:
- O2 + Homoarginine => H2O + CO2 + delta-guanidovaleramide (rxn60442)